Organism: Nitrobacter hamburgensis (strain DSM 10229 / NCIMB 13809 / X14)

Sub-pathway: coproporphyrinogen-III from 5-aminolevulinate
Step 2 of 4: Porphobilinogen deaminase, gene hemC (Nham_0562), UniProt Q1QQP5, EC 2.5.1.61
  4 porphobilinogen + H2O = hydroxymethylbilane + 4 NH4(+) [RHEA:13185]
  Cofactors: dipyrromethane
  Function: Tetrapolymerization of the monopyrrole PBG into the hydroxymethylbilane pre-uroporphyrinogen in several discrete steps.
  Evidence for the pathway: by sequence model
Step 4 of 4: Uroporphyrinogen decarboxylase, gene hemE (Nham_2936), UniProt Q1QJ95, EC 4.1.1.37
  uroporphyrinogen III + 4 H(+) = coproporphyrinogen III + 4 CO2 [RHEA:19865]
  Location: Cytoplasm
  Evidence for the pathway: by sequence model

Pathway: protoporphyrin-IX biosynthesis (porphyrin-containing compound metabolism) in Nitrobacter hamburgensis (strain DSM 10229 / NCIMB 13809 / X14).
